Caption: The addition of PDC to fermentative pathways in cellulolytic microbes can add a metabolic shortcut. The pathway shown highlights key steps in C. thermocellum fermentation metabolism. The conversion of glucose to pyruvate is summarized as Glycolysis. Enzymes are shown in boxes, redox cofactors in orange, and chemical species are underlined. PDC converts pyruvate directly to acetaldehyde, bypassing acetyl-CoA. Enzyme names are as follows: PFOR (pyruvate:ferredoxin oxidoreductase), PFL (pyruvate formate lyase), AldH (aldehyde dehydrogenase), AdhE (bifunctional aldehyde and alcohol dehydrogenase), and ADH (alcohol dehydrogenase)
Paper: An iterative computational design approach to increase the thermal endurance of a mesophilic enzyme. Deanne W. Sammond, et al. Biotechnol Biofuels. 2018;11:189. PMC6036693, F1
Pathway figure: Addition of PDC to fermentative pathways in cellulolytic microbes can add a metabolic shortcut
